Ortholog: large subunit ribosomal protein L7e
KEGG ortholog K02937
Symbol: RP-L7e, RPL7

[Pathways]
- Ribosome (map03010)
- Coronavirus disease - COVID-19 (map05171)

[Functional classification]
- KEGG Orthology (KO) > Brite Hierarchies > Protein families: genetic information processing > Ribosome
- Ribosome > Ribosomal proteins > Eukaryotes > Large subunit
- Ribosomal proteins [br01610.html] > Ribosomal proteins in prokaryotes and eukaryotes

[Genes in model organisms]
- Homo sapiens (human): RPL7
- Mus musculus (house mouse): Rpl7
- Drosophila melanogaster (fruit fly): RpL7, RpL7-like
- Caenorhabditis elegans (nematode): rpl-7
- Saccharomyces cerevisiae (budding yeast): RPL7A, RLP7, RPL7B
- Arabidopsis thaliana (thale cress): AT1G80750, AT2G01250, AT2G44120, AT3G13580
- Rattus norvegicus (rat): Rpl7
- Danio rerio (zebrafish): rpl7
- Schizosaccharomyces pombe (fission yeast): rpl701, rpl702, rlp7
- Oryza sativa japonica (Japanese rice): 4336914, 4345009, 4346195

[Cross-references]
- COG: COG1841
- GO: 0022625

[References]
- Dunbar DA et al. A nucleolar protein related to ribosomal protein L7 is required for an early step in large ribosomal subunit biogenesis. Proc Natl Acad Sci U S A 97:13027-32 (2000) doi:10.1073/pnas.97.24.13027
